MetaCyc pathway: 12-epi-hapalindole biosynthesis

4 reactions in ModelSEED biochemistry, ordered through shared intermediates.

1. rxn42838 | unnamed reaction | L-Tryptophan + D-Ribulose5-phosphate => H2O + Phosphate + Formaldehyde + H+ + Acetol + (2S)-3-(1H-indol-3-yl)-2-isocyanopropanoate | EC 4.1.99.25
2. rxn42175 | unnamed reaction | O2 + 2-Oxoglutarate + H+ + (2S)-3-(1H-indol-3-yl)-2-isocyanopropanoate => H2O + 2 CO2 + Succinate + 3-[(Z)-2-isocyanoethenyl]-1H-indole | EC 1.14.20.11
3. rxn43506 | unnamed reaction | Geranyldiphosphate + 3-[(Z)-2-isocyanoethenyl]-1H-indole => PPi + 3-geranyl-3-[(Z)-2-isocyanoethenyl]-1H-indole | EC 2.5.1.146
4. rxn40687 | unnamed reaction | 3-geranyl-3-[(Z)-2-isocyanoethenyl]-1H-indole <=> 12-epi-hapalindole U | EC 5.5.1.32

Classes: Secondary Metabolite Biosynthesis